TTLL11 (Homo sapiens): relations recorded in Comparative Toxicogenomics Database
This database curates links between chemicals and genes. Its gene-to-gene pairs are inferred by rule, often only because both genes are linked to the same chemical, so the cited papers may not show a direct effect.

TTLL11 has its expression controlled by INS [PMID 28628672]; NOG [PMID 27188386].
TTLL11 is affected by 17beta-estradiol [PMID 31614463]; 3-isobutyl-1-methyl-7H-xanthine [PMID 28628672]; CGP 52608 [PMID 28238834]; benzo[a]pyrene diol epoxide I [PMID 19150397]; bisphenol A [PMID 31601247, 33376534]; bisphenol F [PMID 28628672]; cisplatin [PMID 27392435]; cyclosporin A [PMID 20106945, 25562108]; dexamethasone [PMID 28628672]; dorsomorphin [PMID 27188386]; doxorubicin [PMID 29803840]; ethylparaben [PMID 37690743]; fulvestrant [PMID 31601247]; indometacin [PMID 28628672]; paracetamol [PMID 29067470]; perfluorononanoic acid [PMID 32588087]; sodium arsenite [PMID 34032870]; valproic acid [PMID 23179753, 24383497, 25064622, 25979313, 26272509, 27188386].
TTLL11 is in a complex with RORA.